# Tobramycin
KEGG drug group DG00608

## Class
  Antibacterial
  DG01447  Aminoglycoside antibiotic

## Members
  D00063  Tobramycin (JP18/USP)  <JP/US>
  D02542  Tobramycin sulfate (USP)  <US>

## Comment
  ATC code: J01GB01 S01AA12
